OA-6129 A
KEGG compound C20813

[Properties]
* Formula: C20H31N3O7S
* Exact mass: 457.1883
* Mol weight: 457.54

[Reactions]
* OA-6129 A + 2-Oxoglutarate + Oxygen <=> OA-6129 B2 + Succinate + CO2 (R10735, EC 1.14.20.-)
* C20821 + Pantetheine <=> OA-6129 A (R10749)

[Pathways]
* Carbapenem biosynthesis (map00332)
* Biosynthesis of secondary metabolites (map01110)

[Cross-references]
* CAS: 82475-11-4
* PubChem: 254741279
